Pentose phosphate pathway in Yersinia enterocolitica serotype O:8 / biotype 1B (strain NCTC 13174 / 8081)

Class: Carbohydrate degradation

Sub-pathway: D-ribose 5-phosphate from D-ribulose 5-phosphate (non-oxidative stage)
Step 1 of 1: Ribose-5-phosphate isomerase A, gene rpiA (YE3401), UniProt A1JPP4, EC 5.3.1.6
  aldehydo-D-ribose 5-phosphate = D-ribulose 5-phosphate [RHEA:14657]
  Function: Catalyzes the reversible conversion of ribose-5-phosphate to ribulose 5-phosphate.
  Evidence for the pathway: by sequence model

Sub-pathway: D-glyceraldehyde 3-phosphate and beta-D-fructose 6-phosphate from D-ribose 5-phosphate and D-xylulose 5-phosphate (non-oxidative stage)
Step 2 of 3: Transaldolase, gene tal (YE0604), UniProt A1JJD0, EC 2.2.1.2
  D-sedoheptulose 7-phosphate + D-glyceraldehyde 3-phosphate = D-erythrose 4-phosphate + beta-D-fructose 6-phosphate [RHEA:17053]
  Location: Cytoplasm
  Evidence for the pathway: by sequence model

Sub-pathway: D-ribulose 5-phosphate from D-glucose 6-phosphate (oxidative stage)
Step 2 of 3: 6-phosphogluconolactonase, gene pgl (YE2909), UniProt A1JS71, EC 3.1.1.31
  6-phospho-D-glucono-1,5-lactone + H2O = 6-phospho-D-gluconate + H(+) [RHEA:12556]
  Evidence for the pathway: by sequence model
